GSTO1
Organism: Homo sapiens
Protein name: Glutathione S-transferase omega-1

Receptors in cell-cell communication lists:
1. RYR1 (Ryanodine receptor 1): listed by CellTalkDB, LIANA consensus; PMID 11035031